Organism: Streptococcus equi subsp. equi (strain 4047)

Sub-pathway: UMP from uracil
Step 1 of 1: Uracil phosphoribosyltransferase, gene upp (SEQ_1833), UniProt C0M7M9, EC 2.4.2.9
  UMP + diphosphate = 5-phospho-alpha-D-ribose 1-diphosphate + uracil [RHEA:13017]
  Cofactors: Mg(2+)
  Regulation: Allosterically activated by GTP.
  Evidence for the pathway: by sequence model

Sub-pathway: UMP from uridine
Step 1 of 1: Uridine kinase, gene udk (SEQ_0699), UniProt C0M9M0, EC 2.7.1.48
  uridine + ATP = UMP + ADP + H(+) [RHEA:16825]
  cytidine + ATP = CMP + ADP + H(+) [RHEA:24674]
  Location: Cytoplasm
  Evidence for the pathway: by sequence model

Pathway: UMP biosynthesis via salvage pathway (pyrimidine metabolism) in Streptococcus equi subsp. equi (strain 4047).
